# EIF4E-binding protein
Organism: Homo sapiens
Source: UniProt family, family

Members (3):
- EIF4EBP1, EIF4EBP2, EIF4EBP3